Compound: Plastoquinol
KEGG compound C16693

## Properties
* Formula: C8H10O2(C5H8)n

## Reactions
* Plastoquinol + 2 Oxidized plastocyanin + 2 H+ <=> Plastoquinone + 2 Reduced plastocyanin + 4 H+ (R03817, EC 7.1.1.6)
* 2 H2O + 2 Plastoquinone + 4 hn <=> Oxygen + 2 Plastoquinol (R09503, EC 1.10.3.9)
* 15-cis-Phytoene + 2 Plastoquinone <=> 9,15,9'-tricis-zeta-Carotene + 2 Plastoquinol (R09652, EC 1.3.5.5)
* 15-cis-Phytoene + Plastoquinone <=> 15,9'-dicis-Phytofluene + Plastoquinol (R09653, EC 1.3.5.5)
* 15,9'-dicis-Phytofluene + Plastoquinone <=> 9,15,9'-tricis-zeta-Carotene + Plastoquinol (R09654, EC 1.3.5.5)

## Pathways
* Photosynthesis (map00195)
* Metabolic pathways (map01100)

## Modules
* Photosystem II (M00161)
* Cytochrome b6f complex (M00162)

## Classification
* Lipids > PR  Prenol lipids > PR02 Quinones and hydroquinones > PR0201 Ubiquinones

## Comment
* Generic compound in reaction hierarchy
* Plastoquinol-1 (n=1)
* Plastoquinol-9 (n=9)

## Cross-references
* PubChem: 51091015
* ChEBI: 62192
